Candidate Homo sapiens genes, from OCR of the figure and alias matching: ICOS, CTLA4, CD86, CD80, IL33, IFNG

Caption: Intestinal Treg cells tightly maintain intestinal immune homeostasis and relevance for immunotherapy. Intestinal Treg cells have several markers that discriminate them from other Treg cells. Under homeostatic conditions, Treg cells suppress effector T cells to prevent inflammation (i). During inflammation, several inflammatory cytokines alter the phenotype of intestinal Treg cells. (ii) Inducible co-stimulator (ICOS) stabilizes intestinal Treg cells in a CNS2-dependent manner. (iii) Extracellular ATP is converted to the immunosuppressive adenosine by Treg cells expressing CD39 and CD73. CD73 is induced by TGFβ. (iv) The main immunosuppressive cytokine secreted by intestinal Treg cells is IL-10. IL-10 functions to inhibit T-helper 1 (Th1), Th17 and Th1/Th17 inflammation in a STAT3-dependent manner via IL-10R signaling on APCs, limiting inflammasome activation. On the other hand, loss of IL-10 both in mice and in humans leads to intestinal inflammation and IBD, respectively. The main co-stimulatory receptors expressed on Treg cells are programmed death receptor (PD-1) (v) and cytotoxic T-lymphocyte associated protein 4 (CTLA-4) (vi). Both these co-stimulatory receptors are exploited therapeutically to increase the anti-cancer immune response. Anti-CTLA-4 therapy has colitis as a frequent side-effect, whereas colitis is not associated with blockade of the PD-1 pathway. (vi) Because Treg cells express the high affinity receptor CD25, they respond to low doses of IL-2 by expansion, thus limiting inflammation. LD-IL-2 is investigated in a clinical trial for its use in patients with IBD. In contract to LD-IL-2, a high dose of IL-2 will activate T cells and lead to deleterious side effects and therefore is not used in clinical practice.
Paper: Intestinal Regulatory T Cells as Specialized Tissue-Restricted Immune Cells in Intestinal Immune Homeostasis and Disease. Justin Jacobse, et al. Front Immunol. 2021;12:716499. PMC8371910, F2
Pathway figure: Intestinal Regulatory T Cells as Specialized Tissue-Restricted Immune Cells in Intestinal Immune Homeostasis and Disease
